Organism: Homo sapiens

Regulation collected from pathway and interaction resources:
1. PTPN11 (Tyrosine-protein phosphatase non-receptor type 11) inhibits (majority of sources) or activates [this gene product] [Adhesome, BioGRID, CA1, CancerCellMap, Cui2007, DEPOD, DOMINO, HINT, HPRD, HPRD-phos, InnateDB, IntAct, Lit-BM-17, NCI-PID, NetPath, REACH, SIGNOR, SPIKE, Wang; PMID 10194437, 10592173, 11027663, 11278704, 11323411, 11453982, 11940581, 12855672, 14665621, 14701753, 15574420, 18577518, 20308328, 9658397, 9804835, 10788507, 8596638, 12582165, 20473329, 10068651, 11134009, 10871282, 24728074, 14982882, 9632795, 12024020, 21442024, 17145710]
2. EGFR (Epidermal growth factor receptor) activates [this gene product] [BEL-Large-Corpus, BioGRID, CancerCellMap, HINT, HPRD, HPRD-phos, IntAct, KEGG, Kinexus, Li2012, Lit-BM-17, NetPath, PhosphoPoint, PhosphoSite, RLIMS-P, SIGNOR, Wang, iPTMnet, phosphoELM; PMID 10648629, 11432805, 23066441, 9890893, 10913131, 21278788, 24658140, 25402006, 10734310, 10978177, 16497976, 17016520, 17389395, 18669648, 19901323, 20068231, 31980649, 10753869, 11779868, 11896055, 18271526, 19509291, 9658397, 15212693, 15231819]
3. GRB2 (Growth factor receptor-bound protein 2) activates [this gene product] [Adhesome, CA1, Cui2007, DOMINO, ELM, HINT, HPRD, InnateDB, IntAct, KEGG, Lit-BM-17, NetPath, SIGNOR, SPIKE, Wang; PMID 10592173, 10871282, 10913131, 11027663, 11314042, 11445578, 11960376, 19380743, 19523899, 20005866, 20936779, 22536782, 8596638, 9242692, 9804835, 12773374, 20473329, 33961781, 9890893, 21706016, 15010462, 12766170, 14685170]
4. MET (Hepatocyte growth factor receptor) activates [this gene product] [BEL-Large-Corpus, Cui2007, HINT, HPRD, HPRD-phos, KEGG, KEGG-MEDICUS, Kinexus, Li2012, PhosphoNetworks, PhosphoPoint, PhosphoSite, SIGNOR, SPIKE, Wang, iPTMnet, phosphoELM; PMID 10913131, 11894096, 10734310, 10978177, 16497976, 17016520, 17389395, 18669648, 19901323, 20068231, 10995442, 10753869, 11779868, 11896055, 15574420, 9890893, 15212693, 14685170]
5. INSR (Insulin receptor) activates [this gene product] [Adhesome, BEL-Large-Corpus, HINT, HPRD, HPRD-phos, Kinexus, Li2012, PhosphoPoint, PhosphoSite, RLIMS-P, SIGNOR, Wang, iPTMnet, phosphoELM; PMID 10734310, 10753869, 10978177, 9658397, 9890893, 16497976, 17016520, 17389395, 18669648, 20068231, 11323411, 19881549, 26929352, 34731623]
6. CRK (Adapter molecule crk) activates [this gene product] [Adhesome, HPRD, Lit-BM-17, SPIKE, Sparser, Wang; PMID 10592173, 10618718, 11146548, 12138161, 19380743, 24728074, 19350053, 20619534, 16713569]
7. CRKL (Crk-like protein) activates [this gene product] [Adhesome, HINT, HPRD, IntAct, Lit-BM-17, Wang; PMID 10592173, 10753869, 10871282, 31585087, 23397142, 24728074, 25241761]
8. SHC1 (SHC-transforming protein 1) activates [this gene product] [Adhesome, HINT, HPRD, Lit-BM-17, NetPath, SPIKE, Wang; PMID 10194437, 10871282, 11707404, 12808090, 9804835, 14982882, 24728074]
9. SRC (Proto-oncogene tyrosine-protein kinase Src) activates [this gene product] [Adhesome, HPRD, Li2012, NCI-PID, PhosphoSite, REACH, RLIMS-P, SIGNOR, Wang, iPTMnet, phosphoELM; PMID 12808090, 15574420, 12941962, 19881549, 21442024, 26706435]
10. HGF (Hepatocyte growth factor) acts on [this gene product] [REACH, RLIMS-P, Sparser, Wang; PMID 16849525, 17625596, 19737390, 26706435]
11. MAPK1 (Mitogen-activated protein kinase 1) activates (majority of sources) or inhibits [this gene product] [Adhesome, ELM, HPRD, NetPath, PhosphoNetworks, PhosphoPoint, PhosphoSite, SIGNOR, SPIKE, Wang, iPTMnet, phosphoELM; PMID 10593929, 15379552, 26538579, 12008033]
12. PIK3CA (Phosphatidylinositol 4,5-bisphosphate 3-kinase catalytic subunit alpha isoform) activates [this gene product] [Adhesome, CancerCellMap, NetPath, Wang; PMID 10194437, 10592173, 11278704, 8596638]
13. EGF (Pro-epidermal growth factor) acts on [this gene product] [REACH, Sparser, Wang; PMID 19401591, 24662916, 26246598]
14. MAPK3 (Mitogen-activated protein kinase 3) activates (majority of sources) or inhibits [this gene product] [HPRD, NetPath, PhosphoPoint, PhosphoSite, SIGNOR, SPIKE, Wang, iPTMnet, phosphoELM; PMID 15379552, 12008033]
15. MAPK4 (Mitogen-activated protein kinase 4) acts on [this gene product] [HPRD, NetPath, PhosphoPoint, SPIKE, Wang; PMID 12008033, 9341187]
16. PTPN1 (Tyrosine-protein phosphatase non-receptor type 1) inhibits [this gene product] [DEPOD, SIGNOR; PMID 21123182, 23521888]
17. BMX (Cytoplasmic tyrosine-protein kinase BMX) acts on [this gene product] [PhosphoPoint, SPIKE; PMID 16186805]
18. EPOR (Erythropoietin receptor) activates [this gene product] [HPRD, Wang; PMID 10455108]
19. MAP3K3 (Mitogen-activated protein kinase kinase kinase 3) acts on [this gene product] [CancerCellMap, HPRD, NetPath, PhosphoPoint; PMID 12065326]
20. MST1R (Macrophage-stimulating protein receptor) acts on [this gene product] [HPRD, Lit-BM-17, PhosphoPoint; PMID 14982882]
21. PDGFRB (Platelet-derived growth factor receptor beta) activates [this gene product] [HPRD, PhosphoPoint, Wang, iPTMnet; PMID 14973141]
22. RET (Proto-oncogene tyrosine-protein kinase receptor Ret) acts on [this gene product] [HPRD, PhosphoPoint, Wang; PMID 11360177]
23. ROCK1 (Rho-associated protein kinase 1) activates [this gene product] [Adhesome, KEGG; PMID 12748184]
24. SHC3 (SHC-transforming protein 3) activates [this gene product] [HINT, Wang; PMID 15940252]
25. SOS1 (Son of sevenless homolog 1) activates [this gene product] [Adhesome, HPRD, Wang; PMID 11707404]
26. Signalling regulators without a cited paper, each activates [this gene product]: AXL, IGF1R, PDGFRA [KEGG]; BDNF, BLK, FGR, FLT1, FYN, HCK, IL6, IL6ST, JAK1, JAK2, KIT, KITLG, LCK, LMO4, LPAR1, LPAR2, LPAR3, LYN, NGF, NTF3, NTF4, NTRK1, NTRK2, NTRK3, PDGFB, PDGFD, VEGFA, YES1 [Wang]; FGFR2, FGFR3, IL6R, KDR, SHC2 [KEGG, Wang]
27. Signalling regulators without a cited paper, each acts on [this gene product]: FER [PhosphoSite]
28. Signalling regulators without a cited paper, each inhibits [this gene product]: FES, MUC20, PTPN2, RAC1, SHB [Wang]
29. FOXP3 (Forkhead box protein P3) regulates transcription of [this gene product] [HTRIdb; PMID 20554955]
30. Phosphorylation at Tyr242 by INSR [HPRD, KEA, Li2012, PhosphoSite, SIGNOR, phosphoELM; PMID 10978177, 16497976]; SRC [HPRD, NCI-PID, PhosphoSite, RLIMS-P, SIGNOR, phosphoELM; PMID 12941962, 19881549]
31. Phosphorylation at Tyr259 by SRC [HPRD, NCI-PID, PhosphoSite, RLIMS-P, SIGNOR, phosphoELM; PMID 12941962, 19881549]
32. Phosphorylation at Tyr285 by EGFR [BEL-Large-Corpus, HPRD, KEA, PhosphoSite, SIGNOR, phosphoELM; PMID 10734310, 10978177, 9890893, 15212693]; MET [BEL-Large-Corpus, HPRD, KEA, PhosphoNetworks, PhosphoSite, SIGNOR, phosphoELM; PMID 10734310, 10978177, 9890893, 15212693]; INSR [BEL-Large-Corpus, HPRD, KEA, PhosphoSite, SIGNOR, phosphoELM; PMID 10734310, 10978177, 9890893]
33. Phosphorylation at Tyr307 by MET [HPRD, KEA, Li2012, PhosphoSite, phosphoELM; PMID 10734310, 16497976, 15574420]; EGFR [HPRD, KEA, Li2012, PhosphoSite, SIGNOR, phosphoELM; PMID 10734310, 16497976]
34. Phosphorylation at Thr312 by MAPK1 [HPRD, KEA, PhosphoSite, SIGNOR; PMID 15379552]; MAPK3 [HPRD, KEA, PhosphoSite, SIGNOR; PMID 15379552]
35. Phosphorylation at Tyr317 by SRC [HPRD, NCI-PID, PhosphoSite, SIGNOR, phosphoELM; PMID 12941962, 19881549]
36. Phosphorylation at Tyr373 by EGFR [BEL-Large-Corpus, HPRD, KEA, Li2012, PhosphoSite, SIGNOR, phosphoELM; PMID 10978177, 16497976, 17389395, 10734310, 10753869, 9890893, 15212693]; MET [BEL-Large-Corpus, HPRD, KEA, Li2012, PhosphoNetworks, PhosphoSite, phosphoELM; PMID 10978177, 16497976, 17389395, 10734310, 10753869, 9890893, 15212693]; INSR [BEL-Large-Corpus, HPRD, KEA, Li2012, PhosphoSite, SIGNOR, phosphoELM; PMID 10978177, 16497976, 17389395, 10734310, 10753869, 9890893]; SRC [HPRD, NCI-PID, PhosphoSite, SIGNOR, phosphoELM; PMID 12941962, 19881549]
37. Phosphorylation at Ser381 by MAPK1 [HPRD, KEA, PhosphoSite, SIGNOR; PMID 15379552]; MAPK3 [HPRD, KEA, PhosphoSite, SIGNOR; PMID 15379552]
38. Phosphorylation at Tyr406 by MET [BEL-Large-Corpus, HPRD, KEA, Li2012, PhosphoSite, phosphoELM; PMID 10734310, 16497976, 17016520, 17389395, 19901323, 10753869, 9890893, 15212693]; EGFR [HPRD, KEA, Li2012, PhosphoSite, SIGNOR, phosphoELM; PMID 10734310, 16497976, 17016520, 17389395, 19901323, 10753869, 9890893]
39. Phosphorylation at Tyr447 by EGFR [BEL-Large-Corpus, HPRD, KEA, Li2012, PhosphoSite, SIGNOR, phosphoELM; PMID 10734310, 10978177, 9890893, 15212693]; MET [BEL-Large-Corpus, HPRD, KEA, Li2012, PhosphoNetworks, PhosphoSite, phosphoELM; PMID 10734310, 10978177, 9890893, 15212693]; INSR [HPRD, KEA, Li2012, PhosphoSite, SIGNOR, phosphoELM; PMID 10734310, 10978177, 9890893]
40. Phosphorylation at Ser454 by MAPK1 [HPRD, KEA, PhosphoSite, SIGNOR; PMID 15379552]; MAPK3 [HPRD, KEA, PhosphoSite, SIGNOR; PMID 15379552]
41. Phosphorylation at Tyr472 by MET [BEL-Large-Corpus, HPRD, KEA, Li2012, PhosphoNetworks, PhosphoSite, phosphoELM; PMID 10734310, 10978177, 9890893, 15212693]; EGFR [HPRD, KEA, Li2012, PhosphoSite, SIGNOR, phosphoELM; PMID 10734310, 10978177, 9890893]; INSR [BEL-Large-Corpus, HPRD, KEA, Li2012, PhosphoSite, SIGNOR, phosphoELM; PMID 10734310, 10978177, 9890893]
42. Phosphorylation at Thr476 by MAPK1 [HPRD, KEA, PhosphoNetworks, PhosphoSite, SIGNOR, phosphoELM; PMID 15379552]; MAPK3 [HPRD, KEA, PhosphoSite, SIGNOR, phosphoELM; PMID 15379552]
43. Phosphorylation at Ser551 by MAPK1 [HPRD, KEA, SIGNOR; PMID 15379552]; MAPK3 [HPRD, KEA, SIGNOR; PMID 15379552]
44. Phosphorylation at Ser567 by MAPK1 [HPRD, KEA, SIGNOR; PMID 15379552]; MAPK3 [HPRD, KEA, SIGNOR; PMID 15379552]
45. Phosphorylation at Ser581 by MAPK1 [HPRD, KEA, PhosphoSite; PMID 15379552]; MAPK3 [HPRD, KEA, PhosphoSite; PMID 15379552]
46. Dephosphorylation at Tyr589 by PTPN11 [DEPOD, HPRD, SIGNOR; PMID 11323411, 11453982, 12582165, 14701753, 10068651, 11134009]
47. Phosphorylation at Tyr589 by MET [BEL-Large-Corpus, HPRD, KEA, Li2012, SIGNOR, phosphoELM; PMID 10734310, 10978177, 9890893, 15212693]; EGFR [HPRD, KEA, Li2012, PhosphoSite, SIGNOR, phosphoELM; PMID 10734310, 10978177, 9890893]; INSR [HPRD, KEA, Li2012, PhosphoSite, SIGNOR, phosphoELM; PMID 10734310, 10978177, 9890893]; PTPN11 [NCI-PID, SIGNOR; PMID 10068651, 12024020, 15574420]
48. Phosphorylation at Ser597 by MAPK1 [HPRD, KEA; PMID 15379552]; MAPK3 [HPRD, KEA; PMID 15379552]
49. Phosphorylation at Tyr619 by EGFR [HPRD, KEA, PhosphoSite, phosphoELM; PMID 10734310, 10978177, 9890893]; INSR [HPRD, KEA, PhosphoSite, phosphoELM; PMID 10734310, 10978177, 9890893]; MET [HPRD, KEA, PhosphoNetworks, PhosphoSite, phosphoELM; PMID 10734310, 10978177, 9890893]
50. Dephosphorylation at Tyr627 by PTPN11 [DEPOD, HPRD, SIGNOR; PMID 11323411, 11453982, 12582165, 14701753, 10068651, 11134009, 11940581]
51. Phosphorylation at Tyr627 by EGFR [BEL-Large-Corpus, HPRD, KEA, Li2012, PhosphoSite, RLIMS-P, SIGNOR, phosphoELM; PMID 10734310, 17016520, 17389395, 20068231, 10978177, 11779868, 9890893]; MET [HPRD, KEA, Li2012, SIGNOR, phosphoELM; PMID 10734310, 17016520, 17389395, 20068231, 10978177, 11779868, 9890893]; INSR [HPRD, KEA, Li2012, PhosphoSite, RLIMS-P, SIGNOR, phosphoELM; PMID 10734310, 17016520, 17389395, 20068231, 10978177, 9890893]; SRC [PhosphoSite, REACH, SIGNOR; PMID 19881549, 21442024, 26706435]; PTPN11 [REACH, SIGNOR; PMID 10068651, 11323411, 21442024]; FER [PhosphoSite]
52. Dephosphorylation at Tyr657 by PTPN11 [HPRD; PMID 10068651, 11134009, 11323411]
53. Phosphorylation at Tyr657 by EGFR [HPRD, KEA, PhosphoSite, phosphoELM; PMID 10734310, 17016520, 17389395, 20068231, 10978177, 9890893]; INSR [HPRD, KEA, PhosphoSite, phosphoELM; PMID 10734310, 17016520, 17389395, 20068231, 10978177, 9890893]; MET [HPRD, KEA, PhosphoSite, phosphoELM; PMID 10734310, 17016520, 17389395, 20068231, 10978177, 9890893]; SRC [HPRD, PhosphoSite, phosphoELM]
54. Dephosphorylation at Tyr659 by PTPN11 [DEPOD, HPRD, SIGNOR; PMID 11323411, 11453982, 12582165, 14701753, 10068651, 11134009]
55. Phosphorylation at Tyr659 by EGFR [BEL-Large-Corpus, HPRD, KEA, Li2012, PhosphoSite, SIGNOR, phosphoELM; PMID 10734310, 16497976, 17389395, 18669648, 10978177, 11779868, 9890893, 15212693]; MET [BEL-Large-Corpus, HPRD, KEA, Li2012, SIGNOR, phosphoELM; PMID 10734310, 16497976, 17389395, 18669648, 10978177, 11779868, 9890893, 15212693]; INSR [BEL-Large-Corpus, HPRD, KEA, PhosphoSite, SIGNOR; PMID 10734310, 16497976, 17389395, 18669648, 10978177, 9890893]; PTPN11 [REACH, SIGNOR; PMID 10068651, 11323411, 21442024]
56. Dephosphorylation at Tyr689 by PTPN11 [HPRD; PMID 10068651, 11134009, 11323411]
57. Phosphorylation at Tyr689 by EGFR [HPRD, KEA, PhosphoSite, phosphoELM; PMID 10734310, 16497976, 17389395, 18669648, 10978177, 9890893]; INSR [HPRD, KEA, PhosphoSite, phosphoELM; PMID 10734310, 16497976, 17389395, 18669648, 10978177, 9890893]; MET [HPRD, KEA, PhosphoNetworks, PhosphoSite, phosphoELM; PMID 10734310, 16497976, 17389395, 18669648, 10978177, 9890893]
58. Binding partners, no direction known: C1QBP [HPRD, SPIKE; PMID 10747014, 16713569]; FRS2 [HPRD, Wang; PMID 11353842]; GRAP2 [BioGRID, ELM, HINT, HPRD, IntAct, Lit-BM-17, SPIKE; PMID 9878555, 10871282, 11314042, 12773374, 10913131, 33961781, 24728074, 26186194]; INPP5D [Adhesome, HPRD; PMID 11402314]; LAT2 [HPRD, NetPath, SPIKE, Wang; PMID 12486104]; PIK3R2 [CancerCellMap, NetPath, Wang; PMID 8596638, 9632795, 9804835]; PTK2B [Cui2007, Wang]; PTPRJ [HINT, IntAct; PMID 12475979, 19167335]; PXN [Adhesome, CA1, Cui2007, NetPath, SPIKE, Wang; PMID 14665621]; RASA1 [Adhesome, HINT, Lit-BM-17, Wang; PMID 15574420, 24728074]

Intercellular roles and location: intracellular, intracellular intercellular related
SIGNOR pathways: EGFR Signaling; GPCR_HCC; Hepatocellular Tumor; Noonan syndrome; Rhabdomyosarcoma
NetPath pathways: Alpha6 Beta4 Integrin; B cell receptor (BCR); Epidermal growth factor receptor (EGFR); Fibroblast growth factor-1 (FGF1); Interleukin-3 (IL-3); Interleukin-6 (IL-6); Tumor necrosis factor (TNF) alpha
SignaLink pathways: Receptor tyrosine kinase

Target: GAB1
Identifier: Q13480
Protein name: GRB2-associated-binding protein 1